Rv1773c regulon
Mycobacterium tuberculosis H37Rv, CoryneRegNet 7

Regulator gene: transcriptional regulator

Activated targets (1):
- Rv1773c, transcriptional regulator: experimental (Minch et al. 2015), PMID 25581030

Repressed targets (1):
- Rv1774, oxidoreductase: experimental (Minch et al. 2015), PMID 25581030
